eriodictyol-7-O-beta-D-glucoside (cpd37975) in ModelSEED biochemistry

formula C21H22O11, charge 0; SMILES O=C1C[C@@H](c2ccc(O)c(O)c2)Oc2cc(O[C@@H]3O[C@H](CO)[C@@H](O)[C@H](O)[C@H]3O)cc(O)c21; InChIKey RAFHNDRXYHOLSH-SFTVRKLSSA-N

Synonyms: (2S)-2-(3,4-dihydroxyphenyl)-5-hydroxy-4-oxo-3,4-dihydro-2H-1-benzopyran-7-yl beta-D-glucopyranoside; (2S)-2-(3,4-dihydroxyphenyl)-5-hydroxy-4-oxo-3,4-dihydro-2H-chromen-7-yl beta-D-glucopyranoside; (2S)-eriodictyol 7-O-beta-D-glucopyranoside; (2S)-eriodictyol-7-O-beta-D-glucopyranoside; 3',4',5,7-tetrahydroxyflavanone 7-beta-D-glucopyranoside; 5,7,3',4'-tetrahydroxyflavanone 7-O-glucoside; eriodictyol 7-O-beta-D-glucopyranoside; eriodictyol 7-O-beta-D-glucoside

MetaCyc CPD-25366; ChEBI 139458

Formed in:
- beta-D-Glucose + Eriodictyol => H2O + eriodictyol-7-O-beta-D-glucoside (rxn56763)
- D-Glucose + Eriodictyol => H2O + eriodictyol-7-O-beta-D-glucoside (rxn57139)